MNXR180613: R_Bc14

Reaction: L-Cysteine_biomass (MNXM527745) = L-cysteine (MNXM738068)
Not balanced or not checked.
Compounds:
- L-Cysteine_biomass (MNXM527745; seedM:cpd29803)
- L-cysteine (MNXM738068; chebi:35235), C3H7NO2S, charge 0, SMILES [NH3+][C@@H](CS)C(=O)[O-]

The same reaction in each source database:
- ModelSEED rxn34281 (R_Bc14): L-Cysteine = L-Cysteine_biomass
